Category: Adult skeletal muscle
Organism: Homo sapiens
Source: UniProt tissue, tissue

Members (19):
1. ADAMTSL1, BIRC2, CKLF, CUL7, FZD7, GTF2IRD1, ITGA7, KIF1B, KLHL40, MN1, MYL11, MYPN, NUCB1, OTOGL, PSRC1, RAPGEF1, SCN5A, ST3GAL3, TET1